An enzyme

Reaction
ATP + L-glutamate + L-cysteine = ADP + phosphate + gamma-L-glutamyl-L-cysteine

Reactions in KEGG
ATP + L-Glutamate + (S)-2-Aminobutanoate <=> ADP + Orthophosphate + gamma-L-Glutamyl-L-2-aminobutyrate (R10993)
ATP + L-Glutamate + L-Cysteine <=> ADP + Orthophosphate + gamma-L-Glutamyl-L-cysteine (R00894)

Substrates
ATP; L-glutamate; L-cysteine

Products
ADP; phosphate; gamma-L-glutamyl-L-cysteine

Pathways
Cysteine and methionine metabolism (map00270)
Glutathione metabolism (map00480)
Metabolic pathways (map01100)

This enzyme is glutamate---cysteine ligase.
EC 6.3.2.2
Class: Ligases > Forming carbon-nitrogen bonds > Acid-D-amino-acid ligases (peptide synthases)
Systematic name: L-glutamate:L-cysteine gamma-ligase (ADP-forming)
Also called: gamma-glutamylcysteine synthetase; gamma-glutamyl-L-cysteine synthetase; gamma-glutamylcysteinyl synthetase

Comment
Can use L-aminohexanoate in place of glutamate.

Orthologs
glutamate---cysteine ligase / glutathione synthase (gshAB, K28983)
glutamate---cysteine ligase / carboxylate-amine ligase (gshA, ybdK, K06048): E. coli ybdK
glutamate---cysteine ligase catalytic subunit (GCLC, K11204): human GCLC; budding yeast GSH1
glutamate---cysteine ligase (gshA, egtA, K01919): Arabidopsis GSH1; E. coli gshA

History
EC 6.3.2.2 created 1961

References
Mackinnon CM et al. Molecular cloning of cDNA for human complement component C1s. The complete amino acid sequence. Eur J Biochem 169:547-53 (1987) PMID:3500856
SNOKE JE et al. Synthesis of glutathione from gamma-glutamylcysteine. J Biol Chem 201:573-86 (1953) PMID:13061393
MANDELES S and BLOCK K. Enzymatic synthesis of gamma-glutamylcysteine. J Biol Chem 214:639-46 (1955) PMID:14381401
